Carbon-oxygen lyase (sesquiterpene synthase, AT5G44630, UniProt Q4KSH9)

Organism: Arabidopsis thaliana
EC: 4.2.3.47; 4.2.3.69; 4.2.3.78; 4.2.3.79

Function:
Sesquiterpene synthase is an enzyme in the cytosol that catalyzes many reactions including a reaction in the farnesene biosynthesis pathway whereby farnesyl diphosphate is converted into (E)-beta-farnesene. It requires a magnesium or manganese ion as a cofactor.

Reactions catalysed:
Farnesyl pyrophosphate => Sesquiterpenoid